EC 3.2.2.16: methylthioadenosine nucleosidase (BRENDA) (part 2 of 4)
Reaction: S-methyl-5'-thioadenosine + H2O = S-methyl-5-thio-D-ribose + adenine

Inhibitors (-) (continued):
- 5'-4-chloro-phenylthio-4'-deaza-1'-aza-2'-deoxy-1'-(9-methylene)-immucillin-A; Escherichia coli, Salmonella enterica, Vibrio cholerae serotype O1 [Thomas 2012]
- 5'-4-chloro-phenylthio-immucillin-A; Escherichia coli, Salmonella enterica, Vibrio cholerae serotype O1 [Thomas 2012]
- 5'-Chloroadenosine (exhibits a 35-47% inhibition of enzyme activity); Solanum lycopersicum [Kushad 1985]
- 5'-Chloroformycin; Solanum lycopersicum, Pisum sativum [Kushad 1992, Dunn 1994]
- 5'-Chloroformycin (powerful inhibitor); Escherichia coli [Della Ragione 1985]
- 5'-Chloroformycin (reduces activity by 86%); Cucumis sativus [Kushad 1992]
- 5'-Chloroformycin (substrate analogue, reduces enzyme activity by 89%); Solanum lycopersicum [Kushad 1985]
- 5'-ethylthioadenosine; Solanum lycopersicum [Kushad 1992]
- 5'-ethylthioadenosine (inhibits the reaction with methylthioadenosine by about 40%); Solanum lycopersicum [Kushad 1985]
- 5'-ethylthioadenosine (reduces activity by 25%); Cucumis sativus [Kushad 1992]
- 5'-isobutylthio-3-deaza-adenosine (poor inhibitor); Escherichia coli [Della Ragione 1985]
- 5'-isobutylthioadenosine (inhibits the reaction with methylthioadenosine by about 40%); Solanum lycopersicum [Kushad 1985]
- 5'-Isobutylthioinosine; Escherichia coli [Della Ragione 1985]
- 5'-Isopropylthioadenosine (inhibits the reaction with methylthioadenosine by about 40%); Solanum lycopersicum [Kushad 1985]
- 5'-methylthio-3-deaza-adenosine (poor inhibitor); Escherichia coli [Della Ragione 1985]
- 5'-Methylthioformycin (powerful inhibitor); Escherichia coli [Della Ragione 1985]
- 5'-methylthiotubercidin (competitive inhibition); Escherichia coli [Lee 2003]
- 5'-methylthiotubercidin (powerful inhibitor); Escherichia coli [Della Ragione 1985]
- 5'-methylthiotubercidin (transition state analogue); Arabidopsis thaliana [Siu 2008a]
- 5'-n-butylthioinosine; Escherichia coli [Della Ragione 1985]
- 5'-p-aminophenylthioadenosine (Pfs protein shows 45% relative activity in the presence of 0.1 mM 5'-p-aminophenylthioadenosine, Bgp protein shows 20% relative activity in the presence of 0.1 mM 5'-p-aminophenylthioadenosine); Borreliella burgdorferi [Cornell 2009]
- 5'-p-nitrophenylthioadenosine; Borreliella burgdorferi [Cornell 2009]
- 5'-p-nitrophenythioadenosine (Pfs protein shows 0.6% relative activity in the presence of 0.1 mM 5'-p-aminophenylthioadenosine, Bgp protein shows 5% relative activity in the presence of 0.1 mM 5'-p-aminophenylthioadenosine); Borreliella burgdorferi [Cornell 2009]
- 5,5'-dithio-bis(2-nitrobenzoic acid); Glycine max [Cho 2012]
- 9-erythro-(2-hydroxyl 3-nonyl)adenine; Lupinus luteus [Guranowski 1983, Guranowski 1981]
- adenine (70% inhibition); Acetabularia acetabulum [Yamakawa 1979]
- adenine (poor inhibitor); Escherichia coli [Della Ragione 1985]
- adenine (potent competitive inhibitor, feedback inhibition by one of its products); Lupinus luteus [Guranowski 1983, Guranowski 1981]
- adenosine (85% inhibition); Acetabularia acetabulum [Yamakawa 1979]
- adenosine (inhibits 30% of the total activity of the enzyme); Escherichia coli [Yamakawa 1979]
- Adenosine 5'-carboxamide; Lupinus luteus, Acetabularia acetabulum [Guranowski 1983, Guranowski 1981, Yamakawa 1979]
- aminoethoxyvinylglycine (34% inhibition); Solanum lycopersicum [Kushad 1985]
- benzylthio-4'-deaza-1'-aza-2'-deoxy-1'-(9-methylene)-immucillin-A (analysis of Kd value, comparison with inhibition of Helicobacter pylori, Staphylococcus aureus, Escherichia coli, Streptococcus pneumoniae and human enzyme); Neisseria meningitidis [Gutierrez 2007]
- benzylthio-4'-deaza-1'-aza-2'-deoxy-1'-(9-methylene)-immucillin-A (analysis of Kd value, comparison with inhibition of Neisseria meningitides, Helicobacter pylori, Escherichia coli, Streptococcus pneumoniae and human enzyme); Staphylococcus aureus [Gutierrez 2007]
- benzylthio-4'-deaza-1'-aza-2'-deoxy-1'-(9-methylene)-immucillin-A (analysis of Kd value, comparison with inhibition of Neisseria meningitides, Helicobacter pylori, Staphylococcus aureus, Escherichia coli and human enzyme); Streptococcus pneumoniae [Gutierrez 2007]
- benzylthio-4'-deaza-1'-aza-2'-deoxy-1'-(9-methylene)-immucillin-A (analysis of Kd value, comparison with inhibition of Neisseria meningitides, Helicobacter pylori, Staphylococcus aureus, Streptococcus pneumoniae and human enzyme); Escherichia coli [Gutierrez 2007]
- benzylthio-4'-deaza-1'-aza-2'-deoxy-1'-(9-methylene)-immucillin-A (analysis of Kd value, comparison with inhibition of Neisseria meningitides, Staphylococcus aureus, Escherichia coli, Streptococcus pneumoniae and human enzyme); Helicobacter pylori [Gutierrez 2007]
- benzylthio-immucillin A; Vibrio cholerae serotype O1 [Gutierrez 2009]
- BuT-DADMe-ImmA; Escherichia coli [Wang 2012]
- butylthio-4'-deaza-1'-aza-2'-deoxy-1'-(9-methylene)-immucillin-A (picomolar inhibitor of MTAN); Vibrio cholerae serotype O1 [Gutierrez 2009]
- calcineurin B-like 3 protein (calcineurin B-like 3 protein and MTAN physically associate only in the presence of Ca2+); Arabidopsis thaliana [Oh 2008]
- CuSO4; Acetabularia acetabulum [Yamakawa 1979]
- Decoyinine; Lupinus luteus [Guranowski 1983, Guranowski 1981]
- EDTA; Acetabularia acetabulum [Yamakawa 1979]
- ethylthio-4'-deaza-1'-aza-2'-deoxy-1'-(9-methylene)-immucillin-A (analysis of Kd value, comparison with inhibition of Helicobacter pylori, Staphylococcus aureus, Escherichia coli, Streptococcus pneumoniae and human enzyme); Neisseria meningitidis [Gutierrez 2007]
- ethylthio-4'-deaza-1'-aza-2'-deoxy-1'-(9-methylene)-immucillin-A (analysis of Kd value, comparison with inhibition of Neisseria meningitides, Helicobacter pylori, Escherichia coli, Streptococcus pneumoniae and human enzyme); Staphylococcus aureus [Gutierrez 2007]
- ethylthio-4'-deaza-1'-aza-2'-deoxy-1'-(9-methylene)-immucillin-A (analysis of Kd value, comparison with inhibition of Neisseria meningitides, Helicobacter pylori, Staphylococcus aureus, Escherichia coli and human enzyme); Streptococcus pneumoniae [Gutierrez 2007]
- ethylthio-4'-deaza-1'-aza-2'-deoxy-1'-(9-methylene)-immucillin-A (analysis of Kd value, comparison with inhibition of Neisseria meningitides, Helicobacter pylori, Staphylococcus aureus, Streptococcus pneumoniae and human enzyme); Escherichia coli [Gutierrez 2007]
- ethylthio-4'-deaza-1'-aza-2'-deoxy-1'-(9-methylene)-immucillin-A (analysis of Kd value, comparison with inhibition of Neisseria meningitides, Staphylococcus aureus, Escherichia coli, Streptococcus pneumoniae and human enzyme); Helicobacter pylori [Gutierrez 2007]
- ethylthio-4'-deaza-1'-aza-2'-deoxy-1'-(9-methylene)-immucillin-A (picomolar inhibitor of MTAN); Vibrio cholerae serotype O1 [Gutierrez 2009]
- ethylthio-immucillin A; Vibrio cholerae serotype O1 [Gutierrez 2009]
- ethylthio-immucillin-A; Escherichia coli, Streptococcus pneumoniae [Singh 2006]
- F- (5-10 mM); Acetabularia acetabulum [Yamakawa 1979]
- Formycin A (complete inhibition at 0.1 mM); Borreliella burgdorferi [Cornell 2009]
- Formycin A (transition state analogue); Arabidopsis thaliana [Siu 2008a]
- immucillin-A; Escherichia coli, Salmonella enterica, Vibrio cholerae serotype O1 [Thomas 2012]
- methylthio-4'-deaza-1'-aza-2'-deoxy-1'-(9-methylene) -immucillin-A; Salmonella enterica [Thomas 2012]
- methylthio-4'-deaza-1'-aza-2'-deoxy-1'-(9-methylene)-immucillin-A; Escherichia coli, Streptococcus pneumoniae, Vibrio cholerae serotype O1 [Singh 2006, Thomas 2012]
- methylthio-4'-deaza-1'-aza-2'-deoxy-1'-(9-methylene)-immucillin-A (analysis of Kd value, comparison with inhibition of Helicobacter pylori, Staphylococcus aureus, Escherichia coli, Streptococcus pneumoniae and human enzyme); Neisseria meningitidis [Gutierrez 2007]
- methylthio-4'-deaza-1'-aza-2'-deoxy-1'-(9-methylene)-immucillin-A (analysis of Kd value, comparison with inhibition of Neisseria meningitides, Helicobacter pylori, Escherichia coli, Streptococcus pneumoniae and human enzyme); Staphylococcus aureus [Gutierrez 2007]
- methylthio-4'-deaza-1'-aza-2'-deoxy-1'-(9-methylene)-immucillin-A (analysis of Kd value, comparison with inhibition of Neisseria meningitides, Helicobacter pylori, Staphylococcus aureus, Escherichia coli and human enzyme); Streptococcus pneumoniae [Gutierrez 2007]
- methylthio-4'-deaza-1'-aza-2'-deoxy-1'-(9-methylene)-immucillin-A (analysis of Kd value, comparison with inhibition of Neisseria meningitides, Helicobacter pylori, Staphylococcus aureus, Streptococcus pneumoniae and human enzyme); Escherichia coli [Gutierrez 2007]
- methylthio-4'-deaza-1'-aza-2'-deoxy-1'-(9-methylene)-immucillin-A (analysis of Kd value, comparison with inhibition of Neisseria meningitides, Staphylococcus aureus, Escherichia coli, Streptococcus pneumoniae and human enzyme); Helicobacter pylori [Gutierrez 2007]
- methylthio-4'-deaza-1'-aza-2'-deoxy-1'-(9-methylene)-immucillin-A (i.e. MT-DADMe-ImmA, transition state analogue inhibitor, comparison with inhibition of Escherichia coli enzyme and several methylthioadenosine phosphorylases); Streptococcus pneumoniae [Evans 2008]
- methylthio-4'-deaza-1'-aza-2'-deoxy-1'-(9-methylene)-immucillin-A (i.e. MT-DADMe-ImmA, transition state analogue inhibitor, comparison with inhibition of Streptococcus pneumoniae enzyme and several methylthioadenosine phosphorylases); Escherichia coli [Evans 2008]
- methylthio-4'-deaza-1'-aza-2'-deoxy-1'-(9-methylene)-immucillin-A (picomolar inhibitor of MTAN); Vibrio cholerae serotype O1 [Gutierrez 2009]
- methylthio-immucillin A; Vibrio cholerae serotype O1 [Gutierrez 2009]
- methylthio-immucillin-A; Escherichia coli, Salmonella enterica, Vibrio cholerae serotype O1 [Thomas 2012]
- methylthio-immucillin-A (weak); Escherichia coli, Streptococcus pneumoniae [Singh 2006]
- p-chloromercuribenzoic acid (mM PCMB causes quantitative inhibition); Homo sapiens [Cacciapuoti 1978]
- p-chlorophenylthio-immucillin A; Vibrio cholerae serotype O1 [Gutierrez 2009]
- p-tolylthio-immucillin-A; Escherichia coli, Streptococcus pneumoniae [Singh 2006]
- phenylthio-immucillin-A; Escherichia coli, Streptococcus pneumoniae [Singh 2006]
- S-8-aza-adenosyl-L-homocysteine (powerful inhibitor); Escherichia coli [Della Ragione 1985]
- S-adenosyl-L-homocysteine sulfoxide (poor inhibitor); Escherichia coli [Della Ragione 1985]
- S-adenosylhomocysteine (competitive inhibition); Acetabularia acetabulum [Yamakawa 1979]
- S-adenosylmethionine (competitive inhibition); Acetabularia acetabulum [Yamakawa 1979]
- S-formycinylhomocysteine (powerful inhibitor); Escherichia coli [Della Ragione 1985]
- S-N6-dimethyl-3-deaza-adenosyl-L-homocysteine (poor inhibitor); Escherichia coli [Della Ragione 1985]
- S-Tubercidinylhomocysteine (powerful inhibitor); Escherichia coli [Della Ragione 1985]
- sinefungin; Lupinus luteus [Guranowski 1983, Guranowski 1981]
- sinefungin (poor inhibitor); Escherichia coli [Della Ragione 1985]
- Tris (Tris buffer severely inhibits); Arabidopsis thaliana [Siu 2008a]

Ki:
- 0.00000000004 mM for 5'-4-chloro-phenylthio-4'-deaza-1'-aza-2'-deoxy-1'-(9-methylene)-immucillin-A (in 100 mM HEPES, 50 mM KCl (pH 7.5), at 25°C); Escherichia coli [Thomas 2012]
- 0.00000000011 mM for methylthio-4'-deaza-1'-aza-2'-deoxy-1'-(9-methylene)-immucillin-A (in 100 mM HEPES, 50 mM KCl (pH 7.5), at 25°C); Escherichia coli [Thomas 2012]
- 0.0000000003 mM for BuT-DADMe-ImmA (pH and temperature not specified in the publication); Escherichia coli [Wang 2012]
- 0.000000002 mM for (3R,4S)-1-[(9-deazaadenin-9-yl)methyl]-3-hydroxy-4-methylthiomethylpyrrolidine (pH and temperature not specified in the publication); Escherichia coli [Clinch 2012]
- 0.0000000027 mM for 5'-4-chloro-phenylthio-4'-deaza-1'-aza-2'-deoxy-1'-(9-methylene)-immucillin-A (in 100 mM HEPES, 50 mM KCl (pH 7.5), at 25°C); Salmonella enterica [Thomas 2012]
- 0.000000005 mM for methylthio-4'-deaza-1'-aza-2'-deoxy-1'-(9-methylene) -immucillin-A (in 100 mM HEPES, 50 mM KCl (pH 7.5), at 25°C); Salmonella enterica [Thomas 2012]
- 0.0000000055 mM for 5'-4-chloro-phenylthio-immucillin-A (in 100 mM HEPES, 50 mM KCl (pH 7.5), at 25°C); Escherichia coli [Thomas 2012]
- 0.0000000093 mM for 5'-4-chloro-phenylthio-4'-deaza-1'-aza-2'-deoxy-1'-(9-methylene)-immucillin-A (in 100 mM HEPES, 50 mM KCl (pH 7.5), at 25°C); Vibrio cholerae serotype O1 [Thomas 2012]
- 0.0000000125 mM for methylthio-4'-deaza-1'-aza-2'-deoxy-1'-(9-methylene)-immucillin-A (in 100 mM HEPES, 50 mM KCl (pH 7.5), at 25°C); Vibrio cholerae serotype O1 [Thomas 2012]
- 0.000000038 mM for 5'-4-chloro-phenylthio-immucillin-A (in 100 mM HEPES, 50 mM KCl (pH 7.5), at 25°C); Salmonella enterica [Thomas 2012]
- 0.000000048 mM for methylthio-4'-deaza-1'-aza-2'-deoxy-1'-(9-methylene)-immucillin-A; Escherichia coli [Evans 2008]
- 0.000000059 mM for 5'-4-chloro-phenylthio-immucillin-A (in 100 mM HEPES, 50 mM KCl (pH 7.5), at 25°C); Vibrio cholerae serotype O1 [Thomas 2012]
- 0.00000007 mM for ethylthio-4'-deaza-1'-aza-2'-deoxy-1'-(9-methylene)-immucillin-A (at 25°C, in 50 mM phosphate buffer, pH 7.9, and 10 mM KCl); Vibrio cholerae serotype O1 [Gutierrez 2009]
- 0.000000073 mM for methylthio-4'-deaza-1'-aza-2'-deoxy-1'-(9-methylene)-immucillin-A (at 25°C, in 50 mM phosphate buffer, pH 7.9, and 10 mM KCl); Vibrio cholerae serotype O1 [Gutierrez 2009]
- 0.00000008 mM for (1S)-1-(9-deazaadenin-9-yl)-1,4-dideoxy-1,4-imino-5-methylthio-D-ribitol (pH and temperature not specified in the publication); Escherichia coli [Clinch 2012]
- 0.000000089 mM for methylthio-immucillin-A (in 100 mM HEPES, 50 mM KCl (pH 7.5), at 25°C); Escherichia coli [Thomas 2012]
- 0.00000014 mM for (3R,4S)-1-[(9-deazaadenin-9-yl)methyl]-3-hydroxy-4-methylthiomethylpyrrolidine (pH and temperature not specified in the publication); Neisseria meningitidis [Clinch 2012]
- 0.000000208 mM for butylthio-4'-deaza-1'-aza-2'-deoxy-1'-(9-methylene)-immucillin-A (at 25°C, in 50 mM phosphate buffer, pH 7.9, and 10 mM KCl); Vibrio cholerae serotype O1 [Gutierrez 2009]
- 0.00000023 mM for (1S,2R)-2-(((4-amino-5,7a-dihydro-4aH-pyrrolo[3,2-d]pyrimidin-7-yl)methyl)amino)-1-(methylthio)propane-1,3-diol (pH and temperature not specified in the publication); Escherichia coli [Clinch 2012]
- 0.000000274 mM for methylthio-immucillin-A (in 100 mM HEPES, 50 mM KCl (pH 7.5), at 25°C); Salmonella enterica [Thomas 2012]
- 0.0000003 mM for methylthio-immucillin-A (in 100 mM HEPES, 50 mM KCl (pH 7.5), at 25°C); Vibrio cholerae serotype O1 [Thomas 2012]
- 0.00000036 mM for (1S)-1-(9-deazaadenin-9-yl)-1,4-dideoxy-1,4-imino-5-methylthio-D-ribitol (pH and temperature not specified in the publication); Neisseria meningitidis [Clinch 2012]
- 0.00000036 mM for 3-[[(4-amino-5,7a-dihydro-4aH-pyrrolo[3,2-d]pyrimidin-7-yl)methyl]amino]-2-[(methylsulfanyl)methyl]propan-1-ol (pH and temperature not specified in the publication); Escherichia coli [Clinch 2012]
- 0.00000036 mM for 4-chlorophenylthio-4'-deaza-1'-aza-2'-deoxy-1'-(9-methylene)-immucillin-A (pH 7.5, 25°C); Escherichia coli, Streptococcus pneumoniae [Singh 2006]
- 0.00000045 mM for 1-[(9-deazaadenin-9-yl)methyl]-3-methylthiomethylazetidine; Escherichia coli [Evans 2008]
- 0.0000008 mM for (2R)-2-[[(4-amino-5,7a-dihydro-4aH-pyrrolo[3,2-d]pyrimidin-7-yl)methyl]amino]-3-(methylsulfanyl)propan-1-ol (pH and temperature not specified in the publication); Neisseria meningitidis [Clinch 2012]
- 0.0000008 mM for (2R,3S)-2-[[(4-amino-5,7a-dihydro-4aH-pyrrolo[3,2-d]pyrimidin-7-yl)methyl]amino]-4-(methylsulfanyl)butane-1,3-diol (pH and temperature not specified in the publication); Escherichia coli [Clinch 2012]
- 0.00000084 mM for 1-[(9-deazaadenin-9-yl)methyl]-3-methylthiomethylazetidine-3-methanol; Escherichia coli [Evans 2008]
- 0.0000009 mM for (2R,3S)-2-[[(4-amino-5,7a-dihydro-4aH-pyrrolo[3,2-d]pyrimidin-7-yl)methyl]amino]-4-(methylsulfanyl)butane-1,3-diol (pH and temperature not specified in the publication); Neisseria meningitidis [Clinch 2012]
- 0.0000011 mM for (1R,2S)-2-(((4-amino-5,7a-dihydro-4aH-pyrrolo[3,2-d]pyrimidin-7-yl)methyl)amino)-1-(methylthio)propane-1,3-diol (pH and temperature not specified in the publication); Escherichia coli [Clinch 2012]
- 0.0000012 mM for 3-[[(4-amino-5,7a-dihydro-4aH-pyrrolo[3,2-d]pyrimidin-7-yl)methyl]amino]-2-[(methylsulfanyl)methyl]propan-1-ol (pH and temperature not specified in the publication); Neisseria meningitidis [Clinch 2012]
- 0.0000017 mM for (2R)-2-[[(4-amino-5,7a-dihydro-4aH-pyrrolo[3,2-d]pyrimidin-7-yl)methyl]amino]-3-(methylsulfanyl)propan-1-ol (pH and temperature not specified in the publication); Escherichia coli [Clinch 2012]
- 0.0000018 mM for (2S,3S)-2-[[(4-amino-5,7a-dihydro-4aH-pyrrolo[3,2-d]pyrimidin-7-yl)methyl]amino]-4-(methylsulfanyl)butane-1,3-diol (pH and temperature not specified in the publication); Neisseria meningitidis [Clinch 2012]
- 0.0000021 mM for (2S,3S)-2-[[(4-amino-5,7a-dihydro-4aH-pyrrolo[3,2-d]pyrimidin-7-yl)methyl]amino]-4-(methylsulfanyl)butane-1,3-diol (pH and temperature not specified in the publication); Escherichia coli [Clinch 2012]
- 0.0000023 mM for (3R,4S)-4-(benzylthiomethyl)-1-[(9-deazaadenin-9-yl)methyl]-3-hydroxypyrrolidine (Bgp protein, at pH 5.0); Borreliella burgdorferi [Cornell 2009]
- 0.0000034 mM for (3R,4S)-4-(benzylthiomethyl)-1-[(9-deazaadenin-9-yl)methyl]-3-hydroxypyrrolidine (Pfs protein, at pH 5.0); Borreliella burgdorferi [Cornell 2009]
- 0.0000039 mM for (2S,3R)-2-[[(4-amino-5,7a-dihydro-4aH-pyrrolo[3,2-d]pyrimidin-7-yl)methyl]amino]-4-(methylsulfanyl)butane-1,3-diol (pH and temperature not specified in the publication); Escherichia coli [Clinch 2012]
- 0.000004 mM for 2-[[(4-amino-5H-pyrrolo[3,2-d]pyrimidin-7-yl)methyl]amino]-2-[(methylsulfanyl)methyl]propane-1,3-diol (pH and temperature not specified in the publication); Neisseria meningitidis [Clinch 2012]
- 0.000005 mM for (2S,3R)-N-[(4-amino-5H-pyrrolo[3,2-d]pyrimidin-7-yl)methyl]-3,4-dihydroxy-2-[(methylsulfanyl)methyl]butan-1-aminium trifluoroacetate (pH and temperature not specified in the publication); Neisseria meningitidis [Clinch 2012]
- 0.0000058 mM for 2-[[(4-amino-5H-pyrrolo[3,2-d]pyrimidin-7-yl)methyl]amino]-2-[(methylsulfanyl)methyl]propane-1,3-diol (pH and temperature not specified in the publication); Escherichia coli [Clinch 2012]
- 0.000006 mM for (2S,3R)-2-[[(4-amino-5,7a-dihydro-4aH-pyrrolo[3,2-d]pyrimidin-7-yl)methyl]amino]-4-(methylsulfanyl)butane-1,3-diol - methane (1:1) (pH and temperature not specified in the publication); Neisseria meningitidis [Clinch 2012]
- 0.000009 mM for (2S,3R)-N-[(4-amino-5H-pyrrolo[3,2-d]pyrimidin-7-yl)methyl]-3,4-dihydroxy-2-[(methylsulfanyl)methyl]butan-1-aminium trifluoroacetate (pH and temperature not specified in the publication); Escherichia coli [Clinch 2012]
- 0.0000097 mM for S-formycinylhomocysteine (in 50 mM potassium phosphate buffer, pH 7.0, at 37°C); Escherichia coli [Della Ragione 1985]
- 0.00001 mM for (2R,3R)-2-[[(4-amino-5,7a-dihydro-4aH-pyrrolo[3,2-d]pyrimidin-7-yl)methyl]amino]-4-(methylsulfanyl)butane-1,3-diol (pH and temperature not specified in the publication); Escherichia coli, Neisseria meningitidis [Clinch 2012]
- 0.000024 mM for methylthio-4'-deaza-1'-aza-2'-deoxy-1'-(9-methylene)-immucillin-A (pH 7.5, 25°C); Escherichia coli, Streptococcus pneumoniae [Singh 2006]
- 0.000027 mM for 5'-Methylthioformycin (in 50 mM potassium phosphate buffer, pH 7.0, at 37°C); Escherichia coli [Della Ragione 1985]
- 0.000036 mM for (2S)-1-[[(4-amino-5H-pyrrolo[3,2-d]pyrimidin-7-yl)methyl]amino]-3-(methylsulfanyl)propan-2-ol (pH and temperature not specified in the publication); Neisseria meningitidis [Clinch 2012]
- 0.00004 mM for (2S)-1-[[(4-amino-5H-pyrrolo[3,2-d]pyrimidin-7-yl)methyl]amino]-3-(methylsulfanyl)propan-2-ol (pH and temperature not specified in the publication); Escherichia coli [Clinch 2012]
- 0.00004 mM for ethylthio-immucillin-A (pH 7.5, 25°C); Escherichia coli, Streptococcus pneumoniae [Singh 2006]
- 0.000047 mM for (2S)-2-[[(1S)-1-(4-amino-5H-pyrrolo[3,2-d]pyrimidin-7-yl)-2-hydroxyethyl]amino]-3-(methylsulfanyl)propan-1-ol (pH and temperature not specified in the publication); Neisseria meningitidis [Clinch 2012]
- 0.00006 mM for p-tolylthio-immucillin-A (pH 7.5, 25°C); Escherichia coli, Streptococcus pneumoniae [Singh 2006]
- 0.000061 mM for (2R,3S)-4-[[(4-amino-5H-pyrrolo[3,2-d]pyrimidin-7-yl)methyl](methyl)amino]-3-[(methylsulfanyl)methyl]butane-1,2-diol (pH and temperature not specified in the publication); Neisseria meningitidis [Clinch 2012]
- 0.000077 mM for 5'-p-aminophenylthioadenosine (Pfs protein, at pH 5.0); Borreliella burgdorferi [Cornell 2009]
- 0.000084 mM for 1-[(9-deazaadenin-9-yl)methyl]-3-methylthiomethylazetidine; Streptococcus pneumoniae [Evans 2008]
- 0.000085 mM for (2S,3R)-1-[[(4-amino-5H-pyrrolo[3,2-d]pyrimidin-7-yl)methyl](methyl)amino]-4-(methylsulfanyl)butane-2,3-diol (pH and temperature not specified in the publication); Neisseria meningitidis [Clinch 2012]
- 0.000116 mM for 5'-p-aminophenylthioadenosine (Bgp protein, at pH 5.0); Borreliella burgdorferi [Cornell 2009]
- 0.000132 mM for (2R,3R)-2-([[(4-amino-5H-pyrrolo[3,2-d]pyrimidin-7-yl)methyl](methyl)amino]methyl)-4-(methylsulfanyl)butane-1,3-diol (pH and temperature not specified in the publication); Neisseria meningitidis [Clinch 2012]
- 0.00015 mM for 1-[(9-deazaadenin-9-yl)methyl]-3-methylthiomethylazetidine-3-methanol; Streptococcus pneumoniae [Evans 2008]
- 0.000202 mM for (2S,3R)-1-[[(4-amino-5H-pyrrolo[3,2-d]pyrimidin-7-yl)methyl](methyl)amino]-4-(methylsulfanyl)butane-2,3-diol (pH and temperature not specified in the publication); Escherichia coli [Clinch 2012]
- 0.000322 mM for 5'-Chloroformycin (in 50 mM potassium phosphate buffer, pH 7.0, at 37°C); Escherichia coli [Della Ragione 1985]
- 0.000335 mM for phenylthio-immucillin-A (pH 7.5, 25°C); Escherichia coli, Streptococcus pneumoniae [Singh 2006]
- 0.000401 mM for (2R,3R)-2-([[(4-amino-5H-pyrrolo[3,2-d]pyrimidin-7-yl)methyl](methyl)amino]methyl)-4-(methylsulfanyl)butane-1,3-diol (pH and temperature not specified in the publication); Escherichia coli [Clinch 2012]
- 0.000587 mM for 5'-p-nitrophenylthioadenosine (Pfs protein, at pH 5.0); Borreliella burgdorferi [Cornell 2009]
- 0.000698 mM for 5'-p-nitrophenylthioadenosine (Bgp protein, at pH 5.0); Borreliella burgdorferi [Cornell 2009]
- 0.000928 mM for S-8-aza-adenosyl-L-homocysteine (in 50 mM potassium phosphate buffer, pH 7.0, at 37°C); Escherichia coli [Della Ragione 1985]
- 0.001 mM for methylthio-immucillin-A (pH 7.5, 25°C); Escherichia coli, Streptococcus pneumoniae [Singh 2006]
- 0.00105 mM for Formycin A (Pfs protein, at pH 5.0); Borreliella burgdorferi [Cornell 2009]
- 0.00172 mM for (2S)-2-[[(1S)-1-(4-amino-5H-pyrrolo[3,2-d]pyrimidin-7-yl)-2-hydroxyethyl]amino]-3-(methylsulfanyl)propan-1-ol (pH and temperature not specified in the publication); Escherichia coli [Clinch 2012]
- 0.0019 mM for S-Tubercidinylhomocysteine (in 50 mM potassium phosphate buffer, pH 7.0, at 37°C); Escherichia coli [Della Ragione 1985]
- 0.0023 mM for (2R,3S)-4-[[(4-amino-5H-pyrrolo[3,2-d]pyrimidin-7-yl)methyl](methyl)amino]-3-[(methylsulfanyl)methyl]butane-1,2-diol (pH and temperature not specified in the publication); Escherichia coli [Clinch 2012]
- 0.00269 mM for Formycin A (Bgp protein, at pH 5.0); Borreliella burgdorferi [Cornell 2009]
- 0.0041 mM for 5'-methylthiotubercidin (in 50 mM potassium phosphate buffer, pH 7.0, at 37°C); Escherichia coli [Della Ragione 1985]
- 0.01 mM for 5'-methylthiotubercidin; Escherichia coli [Lee 2003]

IC50:
- 0.000006 mM for butylthio-4'-deaza-1'-aza-2'-deoxy-1'-(9-methylene)-immucillin-A (at 25°C, in 50 mM phosphate buffer, pH 7.9, and 10 mM KCl); Vibrio cholerae serotype O1 [Gutierrez 2009]
- 0.00002 mM for S-formycinylhomocysteine (in 50 mM potassium phosphate buffer, pH 7.0, at 37°C); Escherichia coli [Della Ragione 1985]
- 0.000027 mM for methylthio-4'-deaza-1'-aza-2'-deoxy-1'-(9-methylene)-immucillin-A (at 25°C, in 50 mM phosphate buffer, pH 7.9, and 10 mM KCl); Vibrio cholerae serotype O1 [Gutierrez 2009]
- 0.000031 mM for ethylthio-4'-deaza-1'-aza-2'-deoxy-1'-(9-methylene)-immucillin-A (at 25°C, in 50 mM phosphate buffer, pH 7.9, and 10 mM KCl); Vibrio cholerae serotype O1 [Gutierrez 2009]
- 0.00006 mM for 5'-Methylthioformycin (in 50 mM potassium phosphate buffer, pH 7.0, at 37°C); Escherichia coli [Della Ragione 1985]
- 0.0004 mM for 5'-Chloroformycin (in 50 mM potassium phosphate buffer, pH 7.0, at 37°C); Escherichia coli [Della Ragione 1985]
- 0.0018 mM for S-8-aza-adenosyl-L-homocysteine (in 50 mM potassium phosphate buffer, pH 7.0, at 37°C); Escherichia coli [Della Ragione 1985]
- 0.0032 mM for S-Tubercidinylhomocysteine (in 50 mM potassium phosphate buffer, pH 7.0, at 37°C); Escherichia coli [Della Ragione 1985]
- 0.0077 mM for 5'-methylthiotubercidin (in 50 mM potassium phosphate buffer, pH 7.0, at 37°C); Escherichia coli [Della Ragione 1985]
- 0.013 mM for 5'-isobutylthio-3-deaza-adenosine (in 50 mM potassium phosphate buffer, pH 7.0, at 37°C); Escherichia coli [Della Ragione 1985]
- 0.02 mM for S-N6-dimethyl-3-deaza-adenosyl-L-homocysteine (in 50 mM potassium phosphate buffer, pH 7.0, at 37°C); Escherichia coli [Della Ragione 1985]
- 0.024 mM for sinefungin (in 50 mM potassium phosphate buffer, pH 7.0, at 37°C); Escherichia coli [Della Ragione 1985]
- 0.069 mM for S-adenosyl-L-homocysteine sulfoxide (in 50 mM potassium phosphate buffer, pH 7.0, at 37°C); Escherichia coli [Della Ragione 1985]
- 0.079 mM for 5'-methylthio-3-deaza-adenosine (in 50 mM potassium phosphate buffer, pH 7.0, at 37°C); Escherichia coli [Della Ragione 1985]
- 0.094 mM for 5'-n-butylthioinosine (in 50 mM potassium phosphate buffer, pH 7.0, at 37°C); Escherichia coli [Della Ragione 1985]
- 0.132 mM for 5'-Isobutylthioinosine (in 50 mM potassium phosphate buffer, pH 7.0, at 37°C); Escherichia coli [Della Ragione 1985]
- 0.216 mM for adenine (in 50 mM potassium phosphate buffer, pH 7.0, at 37°C); Escherichia coli [Della Ragione 1985]

KM:
- Michaelis-Menten kinetics; Glycine max [Cho 2012]
- Michelis-Menten kinetics, substrate 5'-deoxyadenosine; Escherichia coli [Challand 2009]
- kinetics and thermodynamics, overview; Escherichia coli, Arabidopsis thaliana [Siu 2011]
- 0.00000019 mM for S-methyl-5'-thioadenosine (in 100 mM HEPES, 50 mM KCl (pH 7.5), at 25°C); Escherichia coli [Thomas 2012]
- 0.00000036 mM for S-methyl-5'-thioadenosine (in 100 mM HEPES, 50 mM KCl (pH 7.5), at 25°C); Vibrio cholerae serotype O1 [Thomas 2012]
- 0.0000004 mM for S-methyl-5'-thioadenosine (in 100 mM HEPES, 50 mM KCl (pH 7.5), at 25°C); Salmonella enterica [Thomas 2012]
- 0.000061 mM for S-methyl-5'-thioadenosine (wild type enzyme, at pH 7.7 and 25°C); Vibrio cholerae [Wang 2014]
- 0.000139 mM for S-methyl-5'-thioadenosine (wild type enzyme, at pH 7.7 and 25°C); Escherichia coli [Wang 2014]
- 0.00019 mM for 5'-methylthioadenosine (pH 7.5, 25°C, recombinant enzyme); Escherichia coli [Thomas 2012]
- 0.000202 mM for S-methyl-5'-thioadenosine (mutant enzyme A113P/V153I/R158G, at pH 7.7 and 25°C); Vibrio cholerae [Wang 2014]
- 0.000262 mM for S-methyl-5'-thioadenosine (mutant enzyme A113P, at pH 7.7 and 25°C); Vibrio cholerae [Wang 2014]
- 0.000262 mM for S-methyl-5'-thioadenosine (mutant enzyme A113P/V153I, at pH 7.7 and 25°C); Vibrio cholerae [Wang 2014]
- 0.00031 mM for 5'-deoxy-5'-methylthioadenosine; Escherichia coli [Guranowski 1983, Guranowski 1981]
- 0.00036 mM for 5'-methylthioadenosine (pH 7.5, 25°C, recombinant enzyme); Vibrio cholerae serotype O1 [Thomas 2012]
- 0.0004 mM for 5'-methylthioadenosine (in 50 mM potassium phosphate buffer, pH 7.0, at 37°C); Escherichia coli [Della Ragione 1985]
- 0.0004 mM for 5'-methylthioadenosine (pH 7.5, 25°C, recombinant enzyme); Salmonella enterica [Thomas 2012]
- 0.00041 mM for 5'-deoxy-5'-methylthioadenosine; Lupinus luteus [Guranowski 1983, Guranowski 1981]
- 0.00043 mM for S-methyl-5'-thioadenosine (mutant enzyme V153I, at pH 7.7 and 25°C); Vibrio cholerae [Wang 2014]
- 0.0005 mM for 5'-methylthioadenosine; Escherichia coli [Gatel 1996]
- 0.00055 mM for 5'-methylthioinosine; Lupinus luteus [Guranowski 1983]
- 0.0007 mM for 5'-methylthioadenosine (Pfs protein, at pH 5.0); Borreliella burgdorferi [Cornell 2009]
- 0.0009 mM for S-methyl-5'-thioadenosine (wild type enzyme, at pH 7.2 and 25°C); Staphylococcus aureus [Wang 2014]
- 0.00124 mM for 5'-methylthioadenosine (recombinant enzyme, in 50 mM potassium phosphate, pH 7.0); Staphylococcus aureus [Siu 2008b]
- 0.0022 mM for S-methyl-5'-thioadenosine (wild type enzyme, in 100 mM HEPES (pH 7.5), at 25°C); Brucella melitensis [Kang 2014]
- 0.0029 mM for S-methyl-5'-thioadenosine (mutant enzyme F104C/C186S, at pH 7.2 and 25°C); Staphylococcus aureus [Wang 2014]
- 0.003 mM for 5'-methylthioadenosine (at 25°C, in 100 mM HEPES, pH 7.5, and 50 mM KCl); Vibrio cholerae serotype O1 [Gutierrez 2009]
- 0.0031 mM for S-methyl-5'-thioadenosine (mutant enzyme A15M, in 100 mM HEPES (pH 7.5), at 25°C); Brucella melitensis [Kang 2014]
- 0.0034 mM for 5'-methylthioadenosine (22°C); Arabidopsis thaliana [Siu 2008a]
- 0.004 mM for S-adenosyl-L-homocysteine (wild type enzyme, in 100 mM HEPES (pH 7.5), at 25°C); Brucella melitensis [Kang 2014]
- 0.0041 mM for S-adenosyl-L-homocysteine (mutant enzyme A15M, in 100 mM HEPES (pH 7.5), at 25°C); Brucella melitensis [Kang 2014]
- 0.0044 mM for S-methyl-5'-thioadenosine (mutant enzyme S167A, in 100 mM HEPES (pH 7.5), at 25°C); Brucella melitensis [Kang 2014]
- 0.0045 mM for S-methyl-5'-thioadenosine (mutant enzyme V34I, in 100 mM HEPES (pH 7.5), at 25°C); Brucella melitensis [Kang 2014]
- 0.0048 mM for S-methyl-5'-thioadenosine (mutant enzyme R85H, in 100 mM HEPES (pH 7.5), at 25°C); Brucella melitensis [Kang 2014]
- 0.005 mM for 5'-methylthioadenosine (Bgp protein, at pH 5.0); Borreliella burgdorferi [Cornell 2009]
- 0.0053 mM for S-methyl-5'-thioadenosine (mutant enzyme V34A, in 100 mM HEPES (pH 7.5), at 25°C); Brucella melitensis [Kang 2014]
- 0.0054 mM for S-methyl-5'-thioadenosine (mutant enzyme R85A, in 100 mM HEPES (pH 7.5), at 25°C); Brucella melitensis [Kang 2014]
- 0.0054 mM for S-methyl-5'-thioadenosine (mutant enzyme W179A, in 100 mM HEPES (pH 7.5), at 25°C); Brucella melitensis [Kang 2014]
- 0.0056 mM for S-adenosyl-L-homocysteine (mutant enzyme S167A, in 100 mM HEPES (pH 7.5), at 25°C); Brucella melitensis [Kang 2014]
- 0.0058 mM for S-adenosyl-L-homocysteine (mutant enzyme V34I, in 100 mM HEPES (pH 7.5), at 25°C); Brucella melitensis [Kang 2014]
- 0.0061 mM for S-adenosyl-L-homocysteine (mutant enzyme R85H, in 100 mM HEPES (pH 7.5), at 25°C); Brucella melitensis [Kang 2014]
- 0.0062 mM for S-adenosyl-L-homocysteine (mutant enzyme V34A, in 100 mM HEPES (pH 7.5), at 25°C); Brucella melitensis [Kang 2014]
- 0.0068 mM for S-adenosyl-L-homocysteine (mutant enzyme R85A, in 100 mM HEPES (pH 7.5), at 25°C); Brucella melitensis [Kang 2014]
- 0.0071 mM for 5'-methylthioadenosine (22°C); Arabidopsis thaliana [Siu 2008a]
- 0.0071 mM for 5'-methylthioadenosine (in 100 mM sodium phosphate buffer, pH 7.0); Arabidopsis thaliana [Siu 2008a]
- 0.00725 mM for 5'-deoxy-5'-methylthioadenosine; Acetabularia acetabulum [Yamakawa 1979]
- 0.00738 mM for 5'-methylthioadenosine (recombinant enzyme, in 50 mM potassium phosphate, pH 7.0); Escherichia coli [Siu 2008b]
- 0.0074 mM for S-methyl-5'-thioadenosine (mutant enzyme W179F, in 100 mM HEPES (pH 7.5), at 25°C); Brucella melitensis [Kang 2014]
- 0.0076 mM for S-adenosyl-L-homocysteine (mutant enzyme W179A, in 100 mM HEPES (pH 7.5), at 25°C); Brucella melitensis [Kang 2014]
- 0.008 mM for S-methyl-5'-thioadenosine (mutant enzyme R164A, in 100 mM HEPES (pH 7.5), at 25°C); Brucella melitensis [Kang 2014]
- 0.0098 mM for S-adenosyl-L-homocysteine (mutant enzyme W179F, in 100 mM HEPES (pH 7.5), at 25°C); Brucella melitensis [Kang 2014]

References:
[Kushad 1985] Kushad, M.M.; Richardson, D.G.; Ferro, A.J. 5'-Methylthioadenosine nucleosidase and 5-methylthioribose kinase activities and ethylene production during tomato fruit development and ripening (1985), Plant Physiol., 79, 525-529.
[Guranowski 1983] Guranowski, A.B.; Chiang, P.K.; Cantoni, G.L. 5'-Methylthioadenosine nucleosidase(Lupinus luteus seeds) (1983), Methods Enzymol., 94, 365-369.
[Guranowski 1981] Guranowski, A.B.; Chiang, P.K.; Cantoni, G.L. 5'-Methylthioadenosine nucleosidase. Purification and characterization of the enzyme from Lupinus luteus seeds (1981), Eur. J. Biochem., 114, 293-299.
[Yamakawa 1979] Yamakawa, M.; Schweiger, H.G. 5'-Methylthioadenosine nucleosidase, some characteristics of an enzyme from Acetabularia (1979), Dev. Cell Biol., 3, 241-254.
[Cacciapuoti 1978] Cacciapuoti, G.; Oliva, A.; Zappia, V. Studies on phosphate-activated 5'-methylthioadenosine nucleosidase from human placenta (1978), Int. J. Biochem., 9, 35-41.
[Kushad 1992] Kushad, M.M.; Orvos, A.; Ferro, A.J. 5'-Methylthioadenosine nucleosidase and 5'-methylthioribose kinase activities in relation to stress-induced ethylene biosynthesis (1992), Physiol. Plant., 86, 532-538.
[Dunn 1994] Dunn, S.M.; Bryant, J.A.; Kerr, M.W. A simple spectrophotometric assay for plant 5'-deoxy-5'-methylthioadenosine nucleosidase using xanthine oxidase a coupling enzyme (1994), Phytochem. Anal., 5, 286-290.
[Gatel 1996] Gatel, M.; Muzard, M.; Guillerm, D.; Guillerm, G. Kinetic properties of fluorinated substrate analogues on 5'-methylthioadenosine nucleosidase from Escherichia coli (1996), Eur. J. Med. Chem., 31, 37-41.
[Della Ragione 1985] Della Ragione, F.; Porcelli, M.; Carteni-Farina, M.; Zappia, V. Escherichia coli S-adenosylhomocysteine/5'-methylthioadenosine nucleosidasepurification, substrate specificity and mechanisms of action (1985), Biochem. J., 232, 335-341.
[Lee 2003] Lee, J.E.; Cornell, K.A.; Riscoe, M.K.; Howell, P.L. Structure of Escherichia coli 5'-methylthioadenosine/S-adenosylhomocysteine nucleosidase inhibitor complexes provide insight into the conformational changes required for substrate binding and catalysis (2003), J. Biol. Chem., 278, 8761-8770.
[Gutierrez 2007] Gutierrez, J.A.; Luo, M.; Singh, V.; Li, L.; Brown, R.L.; Norris, G.E.; Evans, G.B.; Furneaux, R.H.; Tyler, P.C.; Painter, G.F.; Lenz, D.H.; Schramm, V.L. Picomolar inhibitors as transition-state probes of 5-methylthioadenosine nucleosidases (2007), ACS Chem. Biol., 2, 725-734.
[Singh 2006] Singh, V.; Shi, W.; Almo, S.C.; Evans, G.B.; Furneaux, R.H.; Tyler, P.C.; Painter, G.F.; Lenz, D.H.; Mee, S.; Zheng, R.; Schramm, V.L. Structure and inhibition of a quorum sensing target from Streptococcus pneumoniae (2006), Biochemistry, 45, 12929-12941.
[Evans 2008] Evans, G.B.; Furneaux, R.H.; Greatrex, B.; Murkin, A.S.; Schramm, V.L.; Tyler, P.C. Azetidine based transition state analogue inhibitors of N-ribosyl hydrolases and phosphorylases (2008), J. Med. Chem., 51, 948-956.
[Siu 2008a] Siu, K.K.; Lee, J.E.; Sufrin, J.R.; Moffatt, B.A.; McMillan, M.; Cornell, K.A.; Isom, C.; Howell, P.L. Molecular determinants of substrate specificity in plant 5-methylthioadenosine nucleosidases (2008), J. Mol. Biol., 378, 112-128.
[Siu 2008b] Siu, K.K.; Lee, J.E.; Smith, G.D.; Horvatin-Mrakovcic, C.; Howell, P.L. Structure of Staphylococcus aureus 5-methylthioadenosine/S-adenosylhomocysteine nucleosidase (2008), Acta Crystallogr. Sect. F, 64, 343-350.
[Cornell 2009] Cornell, K.A.; Primus, S.; Martinez, J.A.; Parveen, N. Assessment of methylthioadenosine/S-adenosylhomocysteine nucleosidases of Borrelia burgdorferi as targets for novel antimicrobials using a novel high-throughput method (2009), J. Antimicrob. Chemother., 63, 1163-1172.
[Gutierrez 2009] Gutierrez, J.A.; Crowder, T.; Rinaldo-Matthis, A.; Ho, M.C.; Almo, S.C.; Schramm, V.L. Transition state analogs of 5'-methylthioadenosine nucleosidase disrupt quorum sensing (2009), Nat. Chem. Biol., 5, 251-257.
[Oh 2008] Oh, S.I.; Park, J.; Yoon, S.; Kim, Y.; Park, S.; Ryu, M.; Nam, M.J.; Ok, S.H.; Kim, J.K.; Shin, J.S.; Kim, K.N. The Arabidopsis calcium sensor calcineurin B-like 3 inhibits the 5'-methylthioadenosine nucleosidase in a calcium-dependent manner (2008), Plant Physiol., 148, 1883-1896.
[Challand 2009] Challand, M.R.; Ziegert, T.; Douglas, P.; Wood, R.J.; Kriek, M.; Shaw, N.M.; Roach, P.L. Product inhibition in the radical S-adenosylmethionine family (2009), FEBS Lett., 583, 1358-1362.
[Siu 2011] Siu, K.K.; Asmus, K.; Zhang, A.N.; Horvatin, C.; Li, S.; Liu, T.; Moffatt, B.; Woods, V.L.; Howell, P.L. Mechanism of substrate specificity in 5-methylthioadenosine/S-adenosylhomocysteine nucleosidases (2011), J. Struct. Biol., 173, 86-98.
[Kang 2014] Kang, X.; Zhao, Y.; Jiang, D.; Li, X.; Wang, X.; Wu, Y.; Chen, Z.; Zhang, X.C. Crystal structure and biochemical studies of Brucella melitensis 5-methylthioadenosine/S-adenosylhomocysteine nucleosidase (2014), Biochem. Biophys. Res. Commun., 446, 965-970.
[Wang 2014] Wang, S.; Thomas, K.; Schramm, V.L. Catalytic site cooperativity in dimeric methylthioadenosine nucleosidase (2014), Biochemistry, 53, 1527-1535.
[Clinch 2012] Clinch, K.; Evans, G.B.; Froehlich, R.F.; Gulab, S.A.; Gutierrez, J.A.; Mason, J.M.; Schramm, V.L.; Tyler, P.C.; Woolhouse, A.D. Transition state analogue inhibitors of human methylthioadenosine phosphorylase and bacterial methylthioadenosine/S-adenosylhomocysteine nucleosidase incorporating acyclic ribooxacarbenium ion mimics (2012), Bioorg. Med. Chem., 20, 5181-5187.
[Wang 2012] Wang, S.; Lim, J.; Thomas, K.; Yan, F.; Angeletti, R.H.; Schramm, V.L. A complex of methylthioadenosine/S-adenosylhomocysteine nucleosidase, transition state analogue, and nucleophilic water identified by mass spectrometry (2012), J. Am. Chem. Soc., 134, 1468-1470.
[Cho 2012] Cho, Y.; Kim, J.; Kim, D. Cobalt-requiring 5'-deoxy-5'-methylthioadenosine nucleosidase from soybean (Glycine max) cotyledon (2012), J. Plant Biochem. Biotechnol., 21, 113-116.
[Thomas 2012] Thomas, K.; Haapalainen, A.M.; Burgos, E.S.; Evans, G.B.; Tyler, P.C.; Gulab, S.; Guan, R.; Schramm, V.L. Femtomolar inhibitors bind to 5'-methylthioadenosine nucleosidases with favorable enthalpy and entropy (2012), Biochemistry, 51, 7541-7550.